MNXR144925: a-galactosidase (galactose oligosaccharides)

Reaction: D-galactose (MNXM1108176) = Galactose oligosaccharide (MNXM731859) + H2O (WATER)
Not balanced or not checked.
Compounds:
- D-galactose (MNXM1108176; chebi:4139), C6H12O6, charge 0, SMILES OC[C@H]1OC(O)[C@H](O)[C@@H](O)[C@H]1O
- Galactose oligosaccharide (MNXM731859; chebi:5257), C6H11O5*, charge 0, SMILES [*][C@@H]1O[C@H](CO)[C@H](O)[C@H](O)[C@H]1O
- H2O (WATER; mnx:WATER), H2O, charge 0, SMILES [H]O[H]
EC numbers: 3.2.1.22 (alpha-galactosidase)

The same reaction in each source database:
- ModelSEED rxn09984 (a-galactosidase (galactose oligosaccharides); GALS2): H2O + Galactose oligosaccharide = H+ + Galactose
